Type: protein
Organism: Homo sapiens

Curated causal relations that act on it:
AKT (protein family: AKT1, AKT2, AKT3) up-regulates [this protein] by phosphorylation at Ser422 (RERSRTGsESSQTGT).
  Evidence (PMID 18836482; Homo sapiens): Using an in vitro kinase assay, we found that pkb can directly phosphorylate [this protein] on serine 422 (ser422). This was prevented by pretreatment of cells with the phosphatidylinositol 3-kinase (pi3k) inhibitor ly294002 or pharmacological inhibition of pkb. Phosphorylation regultes the activation of [this protein].

AKT1 (RAC-alpha serine/threonine-protein kinase) up-regulates [this protein] by phosphorylation at Ser422 (RERSRTGsESSQTGT).
  Evidence (PMID 18836482; Homo sapiens): Using an in vitro kinase assay, we found that pkb can directly phosphorylate [this protein] on serine 422 (ser422). This was prevented by pretreatment of cells with the phosphatidylinositol 3-kinase (pi3k) inhibitor ly294002 or pharmacological inhibition of pkb. Phosphorylation regultes the activation of [this protein].

CDK13 (Cyclin-dependent kinase 13) up-regulates the activity of [this protein] by phosphorylation at Ser422 (RERSRTGsESSQTGT).
  Evidence (PMID 36882522; Homo sapiens, HCT-116 cell): CDK13 directly phosphorylates 4E-BP1 at Thr46 and [this protein] at Ser422; genetically or pharmacologically inhibiting CDK13 disrupts mRNA translation.

CyclinK/CDK13 (complex: CCNK, CDK13) up-regulates the activity of [this protein] by phosphorylation at Ser422 (RERSRTGsESSQTGT).
  Evidence (PMID 36882522; Homo sapiens, HCT-116 cell): CDK13 directly phosphorylates 4E-BP1 at Thr46 and [this protein] at Ser422; genetically or pharmacologically inhibiting CDK13 disrupts mRNA translation.

RPS6K (protein family: RPS6KA5, RPS6KA4, RPS6KA3, RPS6KA2, RPS6KA1) up-regulates [this protein] by phosphorylation at Ser422 (RERSRTGsESSQTGT).
  Evidence (PMID 15071500; Homo sapiens): S6k1/s6k2 specifically phosphorylate ser422 in vitro. Substitution of ser422 with ala results in a loss of activity in an in vivo translation assay, indicating that phosphorylation of this site plays an important role in [this protein] function.

RPS6KA1 (Ribosomal protein S6 kinase alpha-1) up-regulates [this protein] by phosphorylation at Ser422 (RERSRTGsESSQTGT).
  Evidence (PMID 15071500; Homo sapiens): S6k1/s6k2 specifically phosphorylate ser422 in vitro. Substitution of ser422 with ala results in a loss of activity in an in vivo translation assay, indicating that phosphorylation of this site plays an important role in [this protein] function.

RPS6KB1 (Ribosomal protein S6 kinase beta-1) up-regulates [this protein] by phosphorylation at Ser422 (RERSRTGsESSQTGT).
  Evidence (PMID 15071500; Homo sapiens): S6k1/s6k2 specifically phosphorylate ser422 in vitro. Substitution of ser422 with ala results in a loss of activity in an in vivo translation assay, indicating that phosphorylation of this site plays an important role in [this protein] function.

EIF3_complex (complex: EIF3F, EIF3D, EIF3H, EIF3G, EIF3J, EIF3B, EIF3E, EIF3I, EIF3A, EIF3M, EIF3C, EIF3K, EIF3L) up-regulates the activity of [this protein] by stabilization.
  Evidence (PMID 17581632; Homo sapiens): EIF3 plays many functions in initiation complex formation. It interacts with eIF1, eIF5, [this protein] and eIF4G, and the direct interaction between eIF3 and eIF4G may serve as a bridge between the 40S ribosomal subunit and eIF4F-bound mRNA (Hershey and Merrick, 2000). eIF3 stabilizes the binding of the eIF2-GTP-Met-tRNAiMet ternary complex to the 40S subunit

Regulated entity: EIF4B
Identifier: P23588
Protein name: Eukaryotic translation initiation factor 4B